Reaction: NADH (MNXM10) [side 1] + ubiquinone-8 (MNXM1368798) [side 1] + H(+) (MNXM1) [side 1] + 2 Na(+) (MNXM27) [side 1] = ubiquinol-8 (MNXM191) [side 1] + 2 Na(+) (MNXM27) [side 2] + NAD(+) (MNXM8) [side 1]
Mass and charge balanced. Transport between compartments.
Compounds:
- NADH (MNXM10; chebi:57945), C21H27N7O14P2, charge -2, SMILES NC(=O)C1=CN([C@@H]2O[C@H](COP(=O)([O-])OP(=O)([O-])OC[C@H]3O[C@@H](N4C=NC5=C4N=CN=C5N)[C@H](O)[C@@H]3O)[C@@H](O)[C@H]2O)C=CC1
- ubiquinone-8 (MNXM1368798; chebi:61683), C49H74O4, charge 0, SMILES COC1=C(OC)C(=O)C(C/C=C(\C)CC/C=C(\C)CC/C=C(\C)CC/C=C(\C)CC/C=C(\C)CC/C=C(\C)CC/C=C(\C)CCC=C(C)C)=C(C)C1=O
- H(+) (MNXM1; mnx:PROTON), H, charge 1, SMILES [H+]
- Na(+) (MNXM27; chebi:29101), Na, charge 1, SMILES [Na+]
- ubiquinol-8 (MNXM191; chebi:61682), C49H76O4, charge 0, SMILES COC1=C(O)C(C)=C(C/C=C(\C)CC/C=C(\C)CC/C=C(\C)CC/C=C(\C)CC/C=C(\C)CC/C=C(\C)CC/C=C(\C)CCC=C(C)C)C(O)=C1OC
- NAD(+) (MNXM8; chebi:57540), C21H26N7O14P2, charge -1, SMILES NC(=O)C1=CC=C[N+]([C@@H]2O[C@H](COP(=O)([O-])OP(=O)([O-])OC[C@H]3O[C@@H](N4C=NC5=C4N=CN=C5N)[C@H](O)[C@@H]3O)[C@@H](O)[C@H]2O)=C1

The same reaction in each source database:
- ModelSEED: NADH [inside] + H+ [inside] + 2 Na+ [inside] + Ubiquinone-8 [inside] = NAD [inside] + 2 Na+ [outside] + Ubiquinol-8 [inside]

Names: NADH-Ubiquinone Oxid or eductase (Na+ translocating); NADH-Ubiquinone Oxidoreductase (Na+ translocating); UQ or

Source identifiers: ModelSEED rxn13753
MetaNetX MNXR137699
